EC 3.7.1.2: fumarylacetoacetase (BRENDA) (part 2 of 2)
Reaction: 4-Fumarylacetoacetate + H2O = acetoacetate + fumarate

Protein in Rhodotorula diobovata: A0A076VF18 [Liu 2015]
Natural substrates and products in Rhodotorula diobovata: 4-fumarylacetoacetate + H2O -> acetoacetate + fumarate [Liu 2015]
KM in Rhodotorula diobovata: 0.0014 mM for 4-Fumarylacetoacetate (pH 7.3, 25°C) [Liu 2015]
Specific activity in Rhodotorula diobovata: 1.77 µmol/min/mg (purified recombinant enzyme, substrate fumarylacetoacetate, pH 7.3, 25°C) [Liu 2015]
Function in Rhodotorula diobovata: metabolism (fumarylacetoacetate hydrolase is a metabolic enzyme that participates in phenylalanine and tyrosine catabolism and can catalyze the hydrolytic cleavage of carbon-carbon bonds in a variety of diketo acid substrates. Fumarylacetoacetate hydrolase catalyzes the hydrolytic cleavage of a carbon-carbon bond in fumarylacetoacetate to yield acetoacetate and fumarate as the final step in tyrosine degradation) [Liu 2015]
Subunits in Rhodotorula diobovata: homodimer (2 * 33000, SDS-PAGE) [Liu 2015]
Molecular weight in Rhodotorula diobovata: 33000 Da (2 * 33000, SDS-PAGE) [Liu 2015]; 66000 Da (about, native PAGE) [Liu 2015]
pH optimum in Rhodotorula diobovata: 7.3 (assay at) [Liu 2015]
Temperature optimum in Rhodotorula diobovata: 25 °C (assay at) [Liu 2015]
pI in Rhodotorula diobovata: 5.9-6.1 (isoelectric focusing) [Liu 2015]
Cloning in Rhodotorula diobovata: cloning of FAH genomic DNA and cDNA by degenerate PCR and RACE method, DNA and amino acid sequence determination and analysis, sequence comparisons, recombinant expression in Escherichia coli strain BL21(DE3) from pET28a-FAH [Liu 2015]
Purification in Rhodotorula diobovata: recombinant enzyme 5.0fold from Escherichia coli strain BL21(DE3) by ammonium sulfate fractionation and anion exchange chromatography [Liu 2015]
Names used in Rhodotorula diobovata: FAH [Liu 2015]; fumarylacetoacetate hydrolase [Liu 2015]

Protein in Exiguobacterium antarcticum: K0A9N9 [Yoo 2019]
Substrates and products in Exiguobacterium antarcticum: 4-nitrophenyl acetate + H2O -> 4-nitrophenol + acetate [Yoo 2019]; 4-nitrophenyl butyrate + H2O -> 4-nitrophenol + butyrate [Yoo 2019]; linalyl acetate + H2O -> ? [Yoo 2019]; no activity with 4-nitrophenyl hexanoate, alpha-terpinyl acetate or 4-nitrophenyl phosphate [Yoo 2019]
Metals and ions in Exiguobacterium antarcticum: Mg2+ (an Mg2+ ion is bound at the active site by coordinating to the three carboxylate oxygen atoms of Glu124, Glu126, and Asp155) [Yoo 2019]
Function in Exiguobacterium antarcticum: physiological function (the enzyme is essential for the degradation of aromatic amino acids as well as for the cleavage of carbon-carbon bonds in metabolites or small organic compounds) [Yoo 2019]
Subunits in Exiguobacterium antarcticum: dimer (2 * 30000, SDS-PAGE) [Yoo 2019]; dimer (2 * 30200, calculation from sequence) [Yoo 2019]
Molecular weight in Exiguobacterium antarcticum: 30000 Da (SDS-PAGE) [Yoo 2019]; 66000 Da (gel filtration) [Yoo 2019]
Names used in Exiguobacterium antarcticum: EaFAH [Yoo 2019]; fumarylacetoacetate hydrolase [Yoo 2019]

Protein in Oryza sativa Japonica Group: FAH (Q6H7M1) (cultivars Nipponbare and Hwayoung) [Hu 2021]
Natural substrates and products in Oryza sativa Japonica Group: 4-fumarylacetoacetate + H2O -> acetoacetate + fumarate [Hu 2021]
Function in Oryza sativa Japonica Group: malfunction (enzyme loss results in rice sterility) [Hu 2021]; physiological function (the enzyme plays an important role in rice fertility) [Hu 2021]
Source tissue in Oryza sativa Japonica Group: leaf [Hu 2021]; panicle (the enzyme transcript level is highest in young panicles) [Hu 2021]; root (the enzyme transcript level is highest in roots) [Hu 2021]; stem [Hu 2021]
Cloning in Oryza sativa Japonica Group: expressed in the Arabidopsis thaliana short-day sensitive cell death 1 mutant [Hu 2021]
Names used in Oryza sativa Japonica Group: FAH [Hu 2021]; fumarylacetoacetate hydrolase [Hu 2021]

Protein in Thermus thermophilus: studied in [Mizutani 2007]
Natural substrates and products in Thermus thermophilus: 4-fumarylacetoacetate + H2O -> acetoacetate + fumarate [Mizutani 2007]
Molecular weight in Thermus thermophilus: 29400 Da (determined by SDS-PAGE) [Mizutani 2007]
Crystal structure in Thermus thermophilus: a recombinant form of the fumarylacetoacetase family member TTHA0809 from Thermus thermophilus HB8 is crystallized, diffraction data are collected at 2.2 A [Mizutani 2007]
Cloning in Thermus thermophilus: into the vector pET11a for expression in Escherichia coli BL21DE3 cells [Mizutani 2007]
Purification in Thermus thermophilus: using a HiPrep 26/10 desalting column, a Super Q Toyopearl 650M column, a Resource Q column, a Bio-Scale CHT-10-I column, and a HiLoad 16/60 Superdex 200 pg column [Mizutani 2007]
Application in Thermus thermophilus: medicine (in humans, deficiency of this activity is associated with the metabolic disease hereditary tyrosinaemia type 1, which is also known as hepatorenal tyrosinaemia) [Mizutani 2007]
Names used in Thermus thermophilus: FAA [Mizutani 2007]; fumarylacetoacetase [Mizutani 2007]; TTHA0809 [Mizutani 2007]

Protein in Caenorhabditis elegans: fah-1 (Q94272) [Fisher 2008]
Natural substrates and products in Caenorhabditis elegans: 4-fumarylacetoacetate + H2O -> acetoacetate + fumarate [Fisher 2008]
Inhibitors (-) in Caenorhabditis elegans: RNAi directed against the K10C2.4 gene, encoding fumarylacetoacetate hydrolase, produces a lethal phenotype [Fisher 2008]
Molecular weight in Caenorhabditis elegans: 46000 Da (predicted molecular weight, verified by SDS-PAGE and Western blot) [Fisher 2008]
Application in Caenorhabditis elegans: medicine (type I tyrosinemia is caused by mutations in the fumarylacetoacetate hydrolase gene, the results establish worms as a model for the study of type I tyrosinemia) [Fisher 2008]
Names used in Caenorhabditis elegans: FAH [Fisher 2008]; fumarylacetoacetase [Fisher 2008]; fumarylacetoacetate hydrolase [Fisher 2008]

Protein in Felis catus: studied in [Meister 1948]
Specific activity in Felis catus: 0.026 µmol/min/mg (kidney) [Meister 1948]; 0.055 µmol/min/mg (liver) [Meister 1948]
Source tissue in Felis catus: kidney [Meister 1948]; liver [Meister 1948]

Protein in Oryctolagus cuniculus: studied in [Meister 1948]
Specific activity in Oryctolagus cuniculus: 0.018 µmol/min/mg (kidney) [Meister 1948]; 0.027 µmol/min/mg (liver) [Meister 1948]
Source tissue in Oryctolagus cuniculus: kidney [Meister 1948]; liver [Meister 1948]

Protein in Pseudomonas putida: studied in [Arias-Barrau 2004]
Substrates and products in Pseudomonas putida: 4-fumarylacetoacetate + H2O => acetoacetate + fumarate [Arias-Barrau 2004]
Application in Pseudomonas putida: degradation (the enzyme is part of the key catabolic trait for biodegradation of a small number of aromatic compounds) [Arias-Barrau 2004]
Names used in Pseudomonas putida: fumarylacetoacetate hydrolase [Arias-Barrau 2004]; HmgB [Arias-Barrau 2004]

Protein in Exiguobacterium antarcticum B7: K0A9N9 [Yoo 2019]
Substrates and products in Exiguobacterium antarcticum B7: 4-nitrophenyl acetate + H2O -> 4-nitrophenol + acetate [Yoo 2019]; 4-nitrophenyl butyrate + H2O -> 4-nitrophenol + butyrate [Yoo 2019]; linalyl acetate + H2O -> ? [Yoo 2019]; no activity with 4-nitrophenyl hexanoate, alpha-terpinyl acetate or 4-nitrophenyl phosphate [Yoo 2019]

Protein in Pseudomonas chlororaphis: studied in [Kang 2008]
Names used in Pseudomonas chlororaphis: FAH [Kang 2008]; fumarylacetoacetate hydrolase [Kang 2008]; HmgB [Kang 2008]

Protein in Vitis vinifera x Vitis riparia / Vitis vinifera x Vitis vinifera: studied in [Battilana 2009]
Function in Vitis vinifera x Vitis riparia / Vitis vinifera x Vitis vinifera: physiological function (involved in aromatic amino acid metabolism) [Battilana 2009]
Names used in Vitis vinifera x Vitis riparia / Vitis vinifera x Vitis vinifera: FAH [Battilana 2009]; fumarylacetoacetase [Battilana 2009]

Protein in Acinetobacter baumannii: A0A0D5YDA5 [Weiss 2018]
Substrates and products in Acinetobacter baumannii: 4-fumarylacetoacetate + H2O -> acetoacetate + fumarate [Weiss 2018]
Names used in Acinetobacter baumannii: NagK [Weiss 2018]

Protein in Cupriavidus gilardii: A0A0M3SVN7 [Weiss 2018]
Substrates and products in Cupriavidus gilardii: 4-fumarylacetoacetate + H2O -> acetoacetate + fumarate [Weiss 2018]
Names used in Cupriavidus gilardii: NagK [Weiss 2018]

Protein in Phaeobacter gallaeciensis: A0A1B0ZSC0 [Weiss 2018]
Substrates and products in Phaeobacter gallaeciensis: 4-fumarylacetoacetate + H2O -> acetoacetate + fumarate [Weiss 2018]
Names used in Phaeobacter gallaeciensis: NagK [Weiss 2018]

Protein in Arabidopsis thaliana Col-0: FAH (Q8RW90) [Huang 2018]
Natural substrates and products in Arabidopsis thaliana Col-0: 4-fumarylacetoacetate + H2O -> acetoacetate + fumarate (final step in the Tyr degradation pathway) [Huang 2018]
Substrates and products in Arabidopsis thaliana Col-0: 4-fumarylacetoacetate + H2O -> acetoacetate + fumarate [Huang 2018]

Protein in Pseudomonas putida U-dhmgB: studied in [Arias-Barrau 2004]
Substrates and products in Pseudomonas putida U-dhmgB: 4-fumarylacetoacetate + H2O => acetoacetate + fumarate [Arias-Barrau 2004]

Protein in Rhodotorula diobovata MCCC 2A00023: A0A076VF18 [Liu 2015]
Natural substrates and products in Rhodotorula diobovata MCCC 2A00023: 4-fumarylacetoacetate + H2O -> acetoacetate + fumarate [Liu 2015]

Protein in Cupriavidus gilardii CR3: A0A0M3SVN7 [Weiss 2018]
Substrates and products in Cupriavidus gilardii CR3: 4-fumarylacetoacetate + H2O -> acetoacetate + fumarate [Weiss 2018]

Protein in Pseudomonas chlororaphis O6: studied in [Kang 2008]

References:
[Meister 1948] Meister, A.; Greenstein, J.P. Enzymatic hydrolysis of 2,4-diketo acids (1948), J. Biol. Chem., 175, 573-588.
[Arias-Barrau 2004] Arias-Barrau, E.; Olivera, E.R.; Luengo, J.M.; Fernandez, C.; Galan, B.; Garcia, J.L.; Diaz, E.; Minambres, B. The homogentisate pathway: a central catabolic pathway involved in the degradation of L-phenylalanine, L-tyrosine, and 3-hydroxyphenylacetate in Pseudomonas putida (2004), J. Bacteriol., 186, 5062-5077.
[Mizutani 2007] Mizutani, H.; Kunishima, N. Purification, crystallization and preliminary X-ray analysis of the fumarylacetoacetase family member TTHA0809 from Thermus thermophilus HB8 (2007), Acta Crystallogr. Sect. F, 63, 792-794.
[Kang 2008] Kang, B.R.; Han, S.H.; Cho, S.M.; Anderson, A.J.; Kim, I.S.; Park, S.K.; Kim, Y.C. Characterization of a homogentisate dioxygenase mutant in Pseudomonas chlororaphis O6 (2008), Curr. Microbiol., 56, 145-149.
[Fisher 2008] Fisher, A.L.; Page, K.E.; Lithgow, G.J.; Nash, L. The Caenorhabditis elegans K10C2.4 gene encodes a member of the fumarylacetoacetate hydrolase family: a Caenorhabditis elegans model of type I tyrosinemia (2008), J. Biol. Chem., 283, 9127-9135.
[Battilana 2009] Battilana, J.; Costantini, L.; Emanuelli, F.; Sevini, F.; Segala, C.; Moser, S.; Velasco, R.; Versini, G.; Stella Grando, M. The 1-deoxy-D: -xylulose 5-phosphate synthase gene co-localizes with a major QTL affecting monoterpene content in grapevine (2009), Theor. Appl. Genet., 118, 653-669.
[Liu 2015] Liu, Y.; Xia, W.; Yang, P.; Zhang, S.; Shi, Z.; Tang, H.; Zhang, L. Cloning and expression of fumarylacetoacetate hydrolase derived from marine yeast Rhodosporidium diobovatum (2015), J. Basic Microbiol., 55, 1082-1093.
[Yoo 2019] Yoo, W.; Lee, C.W.; Kim, B.Y.; Huong Luu Le, L.T.; Park, S.H.; Kim, H.W.; Shin, S.C.; Kim, K.K.; Lee, J.H.; Kim, T.D. Structural and functional analysis of a dimeric fumarylacetoacetate hydrolase (EaFAH) from psychrophilic Exiguobacterium antarcticum (2019), Biochem. Biophys. Res. Commun., 509, 773-778 .
[Weiss 2018] Weiss, A.K.H.; Loeffler, J.R.; Liedl, K.R.; Gstach, H.; Jansen-Duerr, P. The fumarylacetoacetate hydrolase (FAH) superfamily of enzymes multifunctional enzymes from microbes to mitochondria (2018), Biochem. Soc. Trans., 46, 295-309 .
[Huang 2018] Huang, L.; Hu, C.; Cai, W.; Zhu, Q.; Gao, B.; Zhang, X.; Ren, C. Fumarylacetoacetate hydrolase is involved in salt stress response in Arabidopsis (2018), Planta, 248, 499-511 .
[Hu 2021] Hu, C.; Huang, L.; Chen, Y.; Liu, J.; Wang, Z.; Gao, B.; Zhu, Q.; Ren, C. Fumarylacetoacetate hydrolase is required for fertility in rice (2021), Planta, 253, 122.